Curated chemical-gene interactions, Comparative Toxicogenomics Database
Organism: Homo sapiens

Effects on cell and tissue processes:
- the compound results in decreased regulation of heart rate, in Heart (PMID 1686696, 3653222)

Compound: Gallopamil (MeSH D005711)
